Valproic Acid
Drosophila melanogaster, Comparative Toxicogenomics Database, MeSH D014635

Interactions in context:
- [Valproic Acid co-treated with Pentylenetetrazole] affects the expression of AAY mRNA (PMID 21503142)
- [Valproic Acid co-treated with Pentylenetetrazole] affects the expression of ACCOAS mRNA (PMID 21503142)
- [Valproic Acid co-treated with Pentylenetetrazole] affects the expression of ACSL mRNA (PMID 21503142)
- [Valproic Acid co-treated with Pentylenetetrazole] affects the expression of BETAGGT-I mRNA (PMID 21503142)
- [Valproic Acid co-treated with Pentylenetetrazole] affects the expression of CALR mRNA (PMID 21503142)
- [Valproic Acid co-treated with Pentylenetetrazole] affects the expression of COLT mRNA (PMID 21503142)
- [Valproic Acid co-treated with Pentylenetetrazole] affects the expression of CPR67B mRNA (PMID 21503142)
- [Valproic Acid co-treated with Pentylenetetrazole] affects the expression of CRYS mRNA (PMID 21503142)
- [Valproic Acid co-treated with Pentylenetetrazole] affects the expression of CYP28D1 mRNA (PMID 21503142)
- [Valproic Acid co-treated with Pentylenetetrazole] affects the expression of CYP313A1 mRNA (PMID 21503142)
- [Valproic Acid co-treated with Pentylenetetrazole] affects the expression of CYP4AC1 mRNA (PMID 21503142)
- [Valproic Acid co-treated with Pentylenetetrazole] affects the expression of CYP4D21 mRNA (PMID 21503142)
- [Valproic Acid co-treated with Pentylenetetrazole] affects the expression of CYP4E2 mRNA (PMID 21503142)
- [Valproic Acid co-treated with Pentylenetetrazole] affects the expression of CYP6A17 mRNA (PMID 21503142)
- [Valproic Acid co-treated with Pentylenetetrazole] affects the expression of CYP6G1 mRNA (PMID 21503142)
- [Valproic Acid co-treated with Pentylenetetrazole] affects the expression of CYP9F2 mRNA (PMID 21503142)
- [Valproic Acid co-treated with Pentylenetetrazole] affects the expression of CYT-B5-R mRNA (PMID 21503142)
- [Valproic Acid co-treated with Pentylenetetrazole] affects the expression of EBPIII mRNA (PMID 21503142)
- [Valproic Acid co-treated with Pentylenetetrazole] affects the expression of EEF1ALPHA1 mRNA (PMID 21503142)
- [Valproic Acid co-treated with Pentylenetetrazole] affects the expression of FAS2 mRNA (PMID 21503142)
- [Valproic Acid co-treated with Pentylenetetrazole] affects the expression of FBP mRNA (PMID 21503142)
- [Valproic Acid co-treated with Pentylenetetrazole] affects the expression of FER1HCH mRNA (PMID 21503142)
- [Valproic Acid co-treated with Pentylenetetrazole] affects the expression of GLYP mRNA (PMID 21503142)
- [Valproic Acid co-treated with Pentylenetetrazole] affects the expression of GPDH1 mRNA (PMID 21503142)
- [Valproic Acid co-treated with Pentylenetetrazole] affects the expression of GSTE9 mRNA (PMID 21503142)
- [Valproic Acid co-treated with Pentylenetetrazole] affects the expression of GXIVSPLA2 mRNA (PMID 21503142)
- [Valproic Acid co-treated with Pentylenetetrazole] affects the expression of HN mRNA (PMID 21503142)
- [Valproic Acid co-treated with Pentylenetetrazole] affects the expression of HSP83 mRNA (PMID 21503142)
- [Valproic Acid co-treated with Pentylenetetrazole] affects the expression of IDGF1 mRNA (PMID 21503142)
- [Valproic Acid co-treated with Pentylenetetrazole] affects the expression of IDGF2 mRNA (PMID 21503142)
- [Valproic Acid co-treated with Pentylenetetrazole] affects the expression of IRIS mRNA (PMID 21503142)
- [Valproic Acid co-treated with Pentylenetetrazole] affects the expression of JHEH1 mRNA (PMID 21503142)
- [Valproic Acid co-treated with Pentylenetetrazole] affects the expression of JHEH2 mRNA (PMID 21503142)
- [Valproic Acid co-treated with Pentylenetetrazole] affects the expression of MSR-110 mRNA (PMID 21503142)
- [Valproic Acid co-treated with Pentylenetetrazole] affects the expression of NINAA mRNA (PMID 21503142)
- [Valproic Acid co-treated with Pentylenetetrazole] affects the expression of NMDA1 mRNA (PMID 21503142)
- [Valproic Acid co-treated with Pentylenetetrazole] affects the expression of PGRP-SC1B mRNA (PMID 21503142)
- [Valproic Acid co-treated with Pentylenetetrazole] affects the expression of PIX mRNA (PMID 21503142)
- [Valproic Acid co-treated with Pentylenetetrazole] affects the expression of PYK mRNA (PMID 21503142)
- [Valproic Acid co-treated with Pentylenetetrazole] affects the expression of RHEB mRNA (PMID 21503142)
- [Valproic Acid co-treated with Pentylenetetrazole] affects the expression of RPL31 mRNA (PMID 21503142)
- [Valproic Acid co-treated with Pentylenetetrazole] affects the expression of SALS mRNA (PMID 21503142)
- [Valproic Acid co-treated with Pentylenetetrazole] affects the expression of SCP1 mRNA (PMID 21503142)
- [Valproic Acid co-treated with Pentylenetetrazole] affects the expression of SMP-30 mRNA (PMID 21503142)
- [Valproic Acid co-treated with Pentylenetetrazole] affects the expression of SOD1 mRNA (PMID 21503142)
- [Valproic Acid co-treated with Pentylenetetrazole] affects the expression of SODH1 mRNA (PMID 21503142)
- [Valproic Acid co-treated with Pentylenetetrazole] affects the expression of SPN42DD mRNA (PMID 21503142)
- [Valproic Acid co-treated with Pentylenetetrazole] affects the expression of SRD mRNA (PMID 21503142)
- [Valproic Acid co-treated with Pentylenetetrazole] affects the expression of SSL mRNA (PMID 21503142)
- [Valproic Acid co-treated with Pentylenetetrazole] affects the expression of SXE2 mRNA (PMID 21503142)
- [Valproic Acid co-treated with Pentylenetetrazole] affects the expression of TEP2 mRNA (PMID 21503142)
- [Valproic Acid co-treated with Pentylenetetrazole] affects the expression of TIMP mRNA (PMID 21503142)
- [Valproic Acid co-treated with Pentylenetetrazole] affects the expression of TO mRNA (PMID 21503142)
- [Valproic Acid co-treated with Pentylenetetrazole] affects the expression of UBI-P63E mRNA (PMID 21503142)
- [Valproic Acid co-treated with Pentylenetetrazole] affects the expression of UGT35B1 mRNA (PMID 21503142)
